DOK2: pathway-derived functional interactions
Reactome functional interaction network. Organism: Homo sapiens.

DOK2 inhibits (-) [inhibition] HRAS, IKZF3, KRAS, NRAS.
DOK2 inhibits (-) and is acted on by [activation, inhibition, same complex, shared input] IL2RG, JAK1, JAK3.
DOK2 inhibits (-) and is acted on by [activation, inhibition] GAB2, GRB2, IL2, IL2RA, IL2RB, LCK, SHC1, SOCS3, SOS1.
DOK2 is acted on by [activation, same complex, shared input] ANGPT1, RASA1, TEK.
DOK2 is acted on by [activation] RAC1.
DOK2 is functionally linked, without direction, to [same complex, shared input] ARTN, CRK, GDNF, GFRA1, GFRA2, GFRA3, GFRA4, IL4, IL4R, NCK1, NRTN, PAK1, PSPN, RET.